Organism: Homo sapiens

Regulation collected from pathway and interaction resources:
- Binding partners, no direction known: PDE10A [HPRD, SPIKE; PMID 16169070]

Intercellular roles and location: intracellular

Target: WDR3
Identifier: Q9UNX4
Protein name: WD repeat-containing protein 3